Curated chemical-gene interactions, Comparative Toxicogenomics Database
Organism: Rattus norvegicus

The compound results in increased expression of mRNA:
- Bglap (PMID 16813520)

Compound: isonicotinamide (MeSH C027681)
